Organism: Pseudomonas aeruginosa PAO1
Location: Cytoplasmic
General function: phenazine biosynthetic process, oxidation-reduction process, pyridoxine biosynthetic process
Specific function: oxidoreductase activity, acting on the CH-NH2 group of donors, pyridoxamine-phosphate oxidase activity, FMN binding, oxidoreductase activity

Reactions
2,3-dihydro-3-hydroxyanthranilate => phenazine-1-carboxylate
pyridoxamine 5'-phosphate + oxygen + H2O => ammonium + hydrogen peroxide + pyridoxal 5'-phosphate
pyridoxamine 5'-phosphate + oxygen + H 2O => ammonium + hydrogen peroxide + pyridoxal 5'-phosphate

Gene Ontology
Function: oxidoreductase activity, acting on the CH-NH2 group of donors; pyridoxamine-phosphate oxidase activity; FMN binding; oxidoreductase activity
Process: phenazine biosynthetic process; oxidation-reduction process; pyridoxine biosynthetic process

Protein: probable pyridoxamine 5'-phosphate oxidase (phzG2, PA1905)